Curated chemical-gene interactions, Comparative Toxicogenomics Database
Organism: organism not stated

The compound results in increased activity of:
- MAPK1, MAPK3 (PMID 16616945)

The compound results in increased expression of:
- BAX (PMID 16616945)

The compound results in decreased activity of protein:
- HPGD (PMID 21650226)

The compound binds to protein:
- PPARG (PMID 17499714)

Interactions in context:
- EGFR affects the reaction [the compound results in increased activity of MAPK1] (PMID 16616945)
- EGFR affects the reaction [the compound results in increased activity of MAPK3] (PMID 16616945)
- NUPR1 protein results in increased susceptibility to the compound (PMID 22493353)
- the compound binds to and affects the activity of PPARG protein (PMID 11409902, 16303604)
- the compound binds to and results in increased activity of PPARG protein (PMID 12065618, 15684043, 16616945)

Effects on cell and tissue processes:
- 2-(2-amino-3-methoxyphenyl)-4H-1-benzopyran-4-one inhibits the reaction [the compound results in increased apoptotic process], in Osteoblasts (PMID 16616945)
- 2-chloro-5-nitrobenzanilide inhibits the reaction [the compound results in increased apoptotic process], in Osteoblasts (PMID 16616945)
- aspartyl-glutamyl-valyl-aspartal inhibits the reaction [the compound results in increased apoptotic process], in Osteoblasts (PMID 16616945)
- the compound results in increased apoptotic process, in Osteoblasts (PMID 16616945)
- RTKI cpd inhibits the reaction [the compound results in increased apoptotic process], in Osteoblasts (PMID 16616945)
- SB 203580 inhibits the reaction [the compound results in increased apoptotic process], in Osteoblasts (PMID 16616945)
- Suramin inhibits the reaction [the compound results in increased apoptotic process], in Osteoblasts (PMID 16616945)
- the compound results in increased chemical synaptic transmission, in CA1 Region, Hippocampal (PMID 15993441)
- 2-(2-amino-3-methoxyphenyl)-4H-1-benzopyran-4-one inhibits the reaction [the compound results in decreased regulation of mitochondrial membrane potential], in Osteoblasts, Mitochondria (PMID 16616945)
- Acetylcysteine inhibits the reaction [the compound results in decreased regulation of mitochondrial membrane potential], in Osteoblasts, Mitochondria (PMID 16616945)
- the compound results in decreased regulation of mitochondrial membrane potential, in Osteoblasts, Mitochondria (PMID 16616945)
- SB 203580 inhibits the reaction [the compound results in decreased regulation of mitochondrial membrane potential], in Osteoblasts, Mitochondria (PMID 16616945)
- 2-chloro-5-nitrobenzanilide inhibits the reaction [the compound results in increased response to oxidative stress], in Osteoblasts (PMID 16616945)
- the compound results in increased response to oxidative stress, in Osteoblasts (PMID 16616945)

Compound: ciglitazone (MeSH C039671)
